Pathway figure: Reconstruct part of KEGG pathway by our method
Paper: Identifying significant genetic regulatory networks in the prostate cancer from microarray data based on transcription factor analysis and conditional independency. Hsiang-Yuan Yeh, et al. BMC Med Genomics. 2009;2:70-70. PMC2805685, F11
Candidate Homo sapiens genes, from OCR of the figure and alias matching: PDK1, BCL2, EGFR, ALG10, STAT1, YY1, ATF2, ARNT, HSF2, RUNX1, E2F3
